Pathway figure: Menopausal hormone therapy-based on the role of estrogens, progestogens, and their metabolites in proliferation of breast cancer cells
Paper: Effects of menopausal hormone therapy-based on the role of estrogens, progestogens, and their metabolites in proliferation of breast cancer cells. Yu Deng, et al. Cancer Biol Med. 2022 Apr 15;19(4):432-449. PMC9088189, F1
Text mining of the figure suggests these Homo sapiens genes: PRKAR1A, PRKAR1B, PRKAR2A, PRKAR2B, PRKACA, PRKACB, PRKACG, TF, PIK3CA, PIK3CB, PIK3CD, PIK3CG, PIK3R3, PIK3R4, PIK3R5, PIK3R6, PIK3R1, PIK3R2, AKT1, AKT2, AKT3, MAP2K7, MAP2K1, MAP2K2, EPHB2, MAPK1, MAPK3, GPER1

Caption: Signaling pathways of estrogen-mediated breast cancer cell proliferation. Estrogen treatment leads to breast cancer growth through genomic and non-genomic pathways. In the genomic pathway, estrogen and its receptors bind directly to specific DNA sequences called estrogen response elements (EREs) and activate gene expressions; additionally, in non-genomic pathways, estrogen signals can occur by plasma membrane localization of ER, or by GPER, to induce rapid cellular effects by activating several kinase cascades, such as cAMP-PKA, PI3K/AKT, and MEK/ERK 1/2. ER, estrogen receptor; GPER, G protein-coupled estrogen receptor; TF, transcription factor. Adapted from Wilkenfeld et al.
